Nitrates (part 2 of 10)
Mus musculus, Comparative Toxicogenomics Database, MeSH D009566

- [Particulate Matter results in increased abundance of Nitrates] which results in increased expression of CCDC47 mRNA (PMID 35964746)
- [Particulate Matter results in increased abundance of Nitrates] which results in increased expression of CCDC71 mRNA (PMID 35964746)
- [Particulate Matter results in increased abundance of Nitrates] which results in increased expression of CCDC85B mRNA (PMID 35964746)
- [Particulate Matter results in increased abundance of Nitrates] which results in increased expression of CCDC9 mRNA (PMID 35964746)
- [Particulate Matter results in increased abundance of Nitrates] which results in increased expression of CCDC92 mRNA (PMID 35964746)
- [Particulate Matter results in increased abundance of Nitrates] which results in increased expression of CCM2 mRNA (PMID 35964746)
- [Particulate Matter results in increased abundance of Nitrates] which results in increased expression of CCND3 mRNA (PMID 35964746)
- [Particulate Matter results in increased abundance of Nitrates] which results in increased expression of CCNK mRNA (PMID 35964746)
- [Particulate Matter results in increased abundance of Nitrates] which results in increased expression of CCNQ mRNA (PMID 35964746)
- [Particulate Matter results in increased abundance of Nitrates] which results in increased expression of CCR6 mRNA (PMID 35964746)
- [Particulate Matter results in increased abundance of Nitrates] which results in increased expression of CCT3 mRNA (PMID 35964746)
- [Particulate Matter results in increased abundance of Nitrates] which results in increased expression of CCT5 mRNA (PMID 35964746)
- [Particulate Matter results in increased abundance of Nitrates] which results in increased expression of CCT6A mRNA (PMID 35964746)
- [Particulate Matter results in increased abundance of Nitrates] which results in increased expression of CCT8 mRNA (PMID 35964746)
- [Particulate Matter results in increased abundance of Nitrates] which results in increased expression of CD151 mRNA (PMID 35964746)
- [Particulate Matter results in increased abundance of Nitrates] which results in increased expression of CD180 mRNA (PMID 35964746)
- [Particulate Matter results in increased abundance of Nitrates] which results in increased expression of CD19 mRNA (PMID 35964746)
- [Particulate Matter results in increased abundance of Nitrates] which results in increased expression of CD1D1 mRNA (PMID 35964746)
- [Particulate Matter results in increased abundance of Nitrates] which results in increased expression of CD2 mRNA (PMID 35964746)
- [Particulate Matter results in increased abundance of Nitrates] which results in increased expression of CD209A mRNA (PMID 35964746)
- [Particulate Matter results in increased abundance of Nitrates] which results in increased expression of CD22 mRNA (PMID 35964746)
- [Particulate Matter results in increased abundance of Nitrates] which results in increased expression of CD226 mRNA (PMID 35964746)
- [Particulate Matter results in increased abundance of Nitrates] which results in increased expression of CD27 mRNA (PMID 35964746)
- [Particulate Matter results in increased abundance of Nitrates] which results in increased expression of CD2BP2 mRNA (PMID 35964746)
- [Particulate Matter results in increased abundance of Nitrates] which results in increased expression of CD37 mRNA (PMID 35964746)
- [Particulate Matter results in increased abundance of Nitrates] which results in increased expression of CD38 mRNA (PMID 35964746)
- [Particulate Matter results in increased abundance of Nitrates] which results in increased expression of CD40 mRNA (PMID 35964746)
- [Particulate Matter results in increased abundance of Nitrates] which results in increased expression of CD48 mRNA (PMID 35964746)
- [Particulate Matter results in increased abundance of Nitrates] which results in increased expression of CD52 mRNA (PMID 35964746)
- [Particulate Matter results in increased abundance of Nitrates] which results in increased expression of CD55 mRNA (PMID 35964746)
- [Particulate Matter results in increased abundance of Nitrates] which results in increased expression of CD7 mRNA (PMID 35964746)
- [Particulate Matter results in increased abundance of Nitrates] which results in increased expression of CD72 mRNA (PMID 35964746)
- [Particulate Matter results in increased abundance of Nitrates] which results in increased expression of CD74 mRNA (PMID 35964746)
- [Particulate Matter results in increased abundance of Nitrates] which results in increased expression of CD79A mRNA (PMID 35964746)
- [Particulate Matter results in increased abundance of Nitrates] which results in increased expression of CD79B mRNA (PMID 35964746)
- [Particulate Matter results in increased abundance of Nitrates] which results in increased expression of CD81 mRNA (PMID 35964746)
- [Particulate Matter results in increased abundance of Nitrates] which results in increased expression of CD84 mRNA (PMID 35964746)
- [Particulate Matter results in increased abundance of Nitrates] which results in increased expression of CD9 mRNA (PMID 35964746)
- [Particulate Matter results in increased abundance of Nitrates] which results in increased expression of CDADC1 mRNA (PMID 35964746)
- [Particulate Matter results in increased abundance of Nitrates] which results in increased expression of CDC16 mRNA (PMID 35964746)
- [Particulate Matter results in increased abundance of Nitrates] which results in increased expression of CDC37 mRNA (PMID 35964746)
- [Particulate Matter results in increased abundance of Nitrates] which results in increased expression of CDC42 mRNA (PMID 35964746)
- [Particulate Matter results in increased abundance of Nitrates] which results in increased expression of CDC42EP5 mRNA (PMID 35964746)
- [Particulate Matter results in increased abundance of Nitrates] which results in increased expression of CDC5L mRNA (PMID 35964746)
- [Particulate Matter results in increased abundance of Nitrates] which results in increased expression of CDCA4 mRNA (PMID 35964746)
- [Particulate Matter results in increased abundance of Nitrates] which results in increased expression of CDK11B mRNA (PMID 35964746)
- [Particulate Matter results in increased abundance of Nitrates] which results in increased expression of CDK2AP2 mRNA (PMID 35964746)
- [Particulate Matter results in increased abundance of Nitrates] which results in increased expression of CDK4 mRNA (PMID 35964746)
- [Particulate Matter results in increased abundance of Nitrates] which results in increased expression of CDK9 mRNA (PMID 35964746)
- [Particulate Matter results in increased abundance of Nitrates] which results in increased expression of CDKN2AIPNL mRNA (PMID 35964746)
- [Particulate Matter results in increased abundance of Nitrates] which results in increased expression of CELF1 mRNA (PMID 35964746)
- [Particulate Matter results in increased abundance of Nitrates] which results in increased expression of CENPB mRNA (PMID 35964746)
- [Particulate Matter results in increased abundance of Nitrates] which results in increased expression of CENPX mRNA (PMID 35964746)
- [Particulate Matter results in increased abundance of Nitrates] which results in increased expression of CEP20 mRNA (PMID 35964746)
- [Particulate Matter results in increased abundance of Nitrates] which results in increased expression of CEP85 mRNA (PMID 35964746)
- [Particulate Matter results in increased abundance of Nitrates] which results in increased expression of CERK mRNA (PMID 35964746)
- [Particulate Matter results in increased abundance of Nitrates] which results in increased expression of CERT1 mRNA (PMID 35964746)
- [Particulate Matter results in increased abundance of Nitrates] which results in increased expression of CETN2 mRNA (PMID 35964746)
- [Particulate Matter results in increased abundance of Nitrates] which results in increased expression of CFAP298 mRNA (PMID 35964746)
- [Particulate Matter results in increased abundance of Nitrates] which results in increased expression of CFAP68 mRNA (PMID 35964746)
- [Particulate Matter results in increased abundance of Nitrates] which results in increased expression of CFDP1 mRNA (PMID 35964746)
- [Particulate Matter results in increased abundance of Nitrates] which results in increased expression of CFL1 mRNA (PMID 35964746)
- [Particulate Matter results in increased abundance of Nitrates] which results in increased expression of CFP mRNA (PMID 35964746)
- [Particulate Matter results in increased abundance of Nitrates] which results in increased expression of CHCHD2 mRNA (PMID 35964746)
- [Particulate Matter results in increased abundance of Nitrates] which results in increased expression of CHD2 mRNA (PMID 35964746)
- [Particulate Matter results in increased abundance of Nitrates] which results in increased expression of CHD4 mRNA (PMID 35964746)
- [Particulate Matter results in increased abundance of Nitrates] which results in increased expression of CHD8 mRNA (PMID 35964746)
- [Particulate Matter results in increased abundance of Nitrates] which results in increased expression of CHERP mRNA (PMID 35964746)
- [Particulate Matter results in increased abundance of Nitrates] which results in increased expression of CHMP1A mRNA (PMID 35964746)
- [Particulate Matter results in increased abundance of Nitrates] which results in increased expression of CHMP2B mRNA (PMID 35964746)
- [Particulate Matter results in increased abundance of Nitrates] which results in increased expression of CHMP7 mRNA (PMID 35964746)
- [Particulate Matter results in increased abundance of Nitrates] which results in increased expression of CHORDC1 mRNA (PMID 35964746)
- [Particulate Matter results in increased abundance of Nitrates] which results in increased expression of CHST12 mRNA (PMID 35964746)
- [Particulate Matter results in increased abundance of Nitrates] which results in increased expression of CHST3 mRNA (PMID 35964746)
- [Particulate Matter results in increased abundance of Nitrates] which results in increased expression of CIAO1 mRNA (PMID 35964746)
- [Particulate Matter results in increased abundance of Nitrates] which results in increased expression of CIAO2A mRNA (PMID 35964746)
- [Particulate Matter results in increased abundance of Nitrates] which results in increased expression of CIAO2B mRNA (PMID 35964746)
- [Particulate Matter results in increased abundance of Nitrates] which results in increased expression of CIB1 mRNA (PMID 35964746)
- [Particulate Matter results in increased abundance of Nitrates] which results in increased expression of CIITA mRNA (PMID 35964746)
- [Particulate Matter results in increased abundance of Nitrates] which results in increased expression of CINP mRNA (PMID 35964746)
- [Particulate Matter results in increased abundance of Nitrates] which results in increased expression of CISD1 mRNA (PMID 35964746)
- [Particulate Matter results in increased abundance of Nitrates] which results in increased expression of CISD3 mRNA (PMID 35964746)
- [Particulate Matter results in increased abundance of Nitrates] which results in increased expression of CKB mRNA (PMID 35964746)
- [Particulate Matter results in increased abundance of Nitrates] which results in increased expression of CLEC1B mRNA (PMID 35964746)
- [Particulate Matter results in increased abundance of Nitrates] which results in increased expression of CLEC2D mRNA (PMID 35964746)
- [Particulate Matter results in increased abundance of Nitrates] which results in increased expression of CLIC1 mRNA (PMID 35964746)
- [Particulate Matter results in increased abundance of Nitrates] which results in increased expression of CLIC4 mRNA (PMID 35964746)
- [Particulate Matter results in increased abundance of Nitrates] which results in increased expression of CLP1 mRNA (PMID 35964746)
- [Particulate Matter results in increased abundance of Nitrates] which results in increased expression of CLPTM1L mRNA (PMID 35964746)
- [Particulate Matter results in increased abundance of Nitrates] which results in increased expression of CLTA mRNA (PMID 35964746)
- [Particulate Matter results in increased abundance of Nitrates] which results in increased expression of CLU mRNA (PMID 35964746)
- [Particulate Matter results in increased abundance of Nitrates] which results in increased expression of CMAH mRNA (PMID 35964746)
- [Particulate Matter results in increased abundance of Nitrates] which results in increased expression of CMPK1 mRNA (PMID 35964746)
- [Particulate Matter results in increased abundance of Nitrates] which results in increased expression of CMTM6 mRNA (PMID 35964746)
- [Particulate Matter results in increased abundance of Nitrates] which results in increased expression of CMTM7 mRNA (PMID 35964746)
- [Particulate Matter results in increased abundance of Nitrates] which results in increased expression of CNIH1 mRNA (PMID 35964746)
- [Particulate Matter results in increased abundance of Nitrates] which results in increased expression of CNN2 mRNA (PMID 35964746)
- [Particulate Matter results in increased abundance of Nitrates] which results in increased expression of CNN3 mRNA (PMID 35964746)
- [Particulate Matter results in increased abundance of Nitrates] which results in increased expression of CNOT10 mRNA (PMID 35964746)
- [Particulate Matter results in increased abundance of Nitrates] which results in increased expression of CNOT6 mRNA (PMID 35964746)
- [Particulate Matter results in increased abundance of Nitrates] which results in increased expression of CNOT8 mRNA (PMID 35964746)
- [Particulate Matter results in increased abundance of Nitrates] which results in increased expression of CNP mRNA (PMID 35964746)
- [Particulate Matter results in increased abundance of Nitrates] which results in increased expression of CNPY2 mRNA (PMID 35964746)
- [Particulate Matter results in increased abundance of Nitrates] which results in increased expression of CNPY3 mRNA (PMID 35964746)
- [Particulate Matter results in increased abundance of Nitrates] which results in increased expression of CNR2 mRNA (PMID 35964746)
- [Particulate Matter results in increased abundance of Nitrates] which results in increased expression of CNST mRNA (PMID 35964746)
- [Particulate Matter results in increased abundance of Nitrates] which results in increased expression of CNTRL mRNA (PMID 35964746)
- [Particulate Matter results in increased abundance of Nitrates] which results in increased expression of COA3 mRNA (PMID 35964746)
- [Particulate Matter results in increased abundance of Nitrates] which results in increased expression of COA5 mRNA (PMID 35964746)
- [Particulate Matter results in increased abundance of Nitrates] which results in increased expression of COG1 mRNA (PMID 35964746)
- [Particulate Matter results in increased abundance of Nitrates] which results in increased expression of COG3 mRNA (PMID 35964746)
- [Particulate Matter results in increased abundance of Nitrates] which results in increased expression of COG8 mRNA (PMID 35964746)
- [Particulate Matter results in increased abundance of Nitrates] which results in increased expression of COMMD10 mRNA (PMID 35964746)
- [Particulate Matter results in increased abundance of Nitrates] which results in increased expression of COMMD3 mRNA (PMID 35964746)
- [Particulate Matter results in increased abundance of Nitrates] which results in increased expression of COMMD4 mRNA (PMID 35964746)
- [Particulate Matter results in increased abundance of Nitrates] which results in increased expression of COMMD5 mRNA (PMID 35964746)
- [Particulate Matter results in increased abundance of Nitrates] which results in increased expression of COMMD6 mRNA (PMID 35964746)
- [Particulate Matter results in increased abundance of Nitrates] which results in increased expression of COMMD7 mRNA (PMID 35964746)
- [Particulate Matter results in increased abundance of Nitrates] which results in increased expression of COPB2 mRNA (PMID 35964746)
- [Particulate Matter results in increased abundance of Nitrates] which results in increased expression of COPE mRNA (PMID 35964746)
- [Particulate Matter results in increased abundance of Nitrates] which results in increased expression of COPG1 mRNA (PMID 35964746)
- [Particulate Matter results in increased abundance of Nitrates] which results in increased expression of COPG2 mRNA (PMID 35964746)
- [Particulate Matter results in increased abundance of Nitrates] which results in increased expression of COPS6 mRNA (PMID 35964746)
- [Particulate Matter results in increased abundance of Nitrates] which results in increased expression of COPS8 mRNA (PMID 35964746)
- [Particulate Matter results in increased abundance of Nitrates] which results in increased expression of COQ9 mRNA (PMID 35964746)
- [Particulate Matter results in increased abundance of Nitrates] which results in increased expression of CORO1A mRNA (PMID 35964746)
- [Particulate Matter results in increased abundance of Nitrates] which results in increased expression of CORO1B mRNA (PMID 35964746)
- [Particulate Matter results in increased abundance of Nitrates] which results in increased expression of COX14 mRNA (PMID 35964746)
- [Particulate Matter results in increased abundance of Nitrates] which results in increased expression of COX3 mRNA (PMID 35964746)
- [Particulate Matter results in increased abundance of Nitrates] which results in increased expression of COX5A mRNA (PMID 35964746)
- [Particulate Matter results in increased abundance of Nitrates] which results in increased expression of COX6B1 mRNA (PMID 35964746)
- [Particulate Matter results in increased abundance of Nitrates] which results in increased expression of CPSF1 mRNA (PMID 35964746)
- [Particulate Matter results in increased abundance of Nitrates] which results in increased expression of CPSF2 mRNA (PMID 35964746)
- [Particulate Matter results in increased abundance of Nitrates] which results in increased expression of CPSF3 mRNA (PMID 35964746)
- [Particulate Matter results in increased abundance of Nitrates] which results in increased expression of CPSF4 mRNA (PMID 35964746)
- [Particulate Matter results in increased abundance of Nitrates] which results in increased expression of CPSF7 mRNA (PMID 35964746)
- [Particulate Matter results in increased abundance of Nitrates] which results in increased expression of CPT1A mRNA (PMID 35964746)
- [Particulate Matter results in increased abundance of Nitrates] which results in increased expression of CR2 mRNA (PMID 35964746)
- [Particulate Matter results in increased abundance of Nitrates] which results in increased expression of CRCP mRNA (PMID 35964746)
- [Particulate Matter results in increased abundance of Nitrates] which results in increased expression of CREB3 mRNA (PMID 35964746)
- [Particulate Matter results in increased abundance of Nitrates] which results in increased expression of CRELD2 mRNA (PMID 35964746)
- [Particulate Matter results in increased abundance of Nitrates] which results in increased expression of CRIP1 mRNA (PMID 35964746)
- [Particulate Matter results in increased abundance of Nitrates] which results in increased expression of CRISP3 mRNA (PMID 35964746)
- [Particulate Matter results in increased abundance of Nitrates] which results in increased expression of CRKL mRNA (PMID 35964746)
- [Particulate Matter results in increased abundance of Nitrates] which results in increased expression of CRLF2 mRNA (PMID 35964746)
- [Particulate Matter results in increased abundance of Nitrates] which results in increased expression of CRTC2 mRNA (PMID 35964746)
- [Particulate Matter results in increased abundance of Nitrates] which results in increased expression of CRYL1 mRNA (PMID 35964746)
- [Particulate Matter results in increased abundance of Nitrates] which results in increased expression of CSK mRNA (PMID 35964746)
- [Particulate Matter results in increased abundance of Nitrates] which results in increased expression of CSNK1G2 mRNA (PMID 35964746)
- [Particulate Matter results in increased abundance of Nitrates] which results in increased expression of CSRP1 mRNA (PMID 35964746)
- [Particulate Matter results in increased abundance of Nitrates] which results in increased expression of CST3 mRNA (PMID 35964746)
- [Particulate Matter results in increased abundance of Nitrates] which results in increased expression of CSTF2T mRNA (PMID 35964746)
- [Particulate Matter results in increased abundance of Nitrates] which results in increased expression of CTBP1 mRNA (PMID 35964746)
- [Particulate Matter results in increased abundance of Nitrates] which results in increased expression of CTCF mRNA (PMID 35964746)
- [Particulate Matter results in increased abundance of Nitrates] which results in increased expression of CTDSP1 mRNA (PMID 35964746)
- [Particulate Matter results in increased abundance of Nitrates] which results in increased expression of CTLA2A mRNA (PMID 35964746)
- [Particulate Matter results in increased abundance of Nitrates] which results in increased expression of CTLA2B mRNA (PMID 35964746)
- [Particulate Matter results in increased abundance of Nitrates] which results in increased expression of CTNNA1 mRNA (PMID 35964746)
- [Particulate Matter results in increased abundance of Nitrates] which results in increased expression of CTNNB1 mRNA (PMID 35964746)
- [Particulate Matter results in increased abundance of Nitrates] which results in increased expression of CTR9 mRNA (PMID 35964746)
- [Particulate Matter results in increased abundance of Nitrates] which results in increased expression of CTSC mRNA (PMID 35964746)
- [Particulate Matter results in increased abundance of Nitrates] which results in increased expression of CTSH mRNA (PMID 35964746)
- [Particulate Matter results in increased abundance of Nitrates] which results in increased expression of CTSO mRNA (PMID 35964746)
- [Particulate Matter results in increased abundance of Nitrates] which results in increased expression of CTSZ mRNA (PMID 35964746)
- [Particulate Matter results in increased abundance of Nitrates] which results in increased expression of CUEDC2 mRNA (PMID 35964746)
- [Particulate Matter results in increased abundance of Nitrates] which results in increased expression of CUL1 mRNA (PMID 35964746)
- [Particulate Matter results in increased abundance of Nitrates] which results in increased expression of CUTA mRNA (PMID 35964746)
- [Particulate Matter results in increased abundance of Nitrates] which results in increased expression of CUTC mRNA (PMID 35964746)
- [Particulate Matter results in increased abundance of Nitrates] which results in increased expression of CWC15 mRNA (PMID 35964746)
- [Particulate Matter results in increased abundance of Nitrates] which results in increased expression of CXCR5 mRNA (PMID 35964746)
- [Particulate Matter results in increased abundance of Nitrates] which results in increased expression of CXXC1 mRNA (PMID 35964746)
- [Particulate Matter results in increased abundance of Nitrates] which results in increased expression of CXXC5 mRNA (PMID 35964746)
- [Particulate Matter results in increased abundance of Nitrates] which results in increased expression of CYB561A3 mRNA (PMID 35964746)
- [Particulate Matter results in increased abundance of Nitrates] which results in increased expression of CYB5A mRNA (PMID 35964746)
- [Particulate Matter results in increased abundance of Nitrates] which results in increased expression of CYB5B mRNA (PMID 35964746)
- [Particulate Matter results in increased abundance of Nitrates] which results in increased expression of CYB5R3 mRNA (PMID 35964746)
- [Particulate Matter results in increased abundance of Nitrates] which results in increased expression of CYBA mRNA (PMID 35964746)
- [Particulate Matter results in increased abundance of Nitrates] which results in increased expression of CYBC1 mRNA (PMID 35964746)
- [Particulate Matter results in increased abundance of Nitrates] which results in increased expression of CYC1 mRNA (PMID 35964746)
- [Particulate Matter results in increased abundance of Nitrates] which results in increased expression of CYSLTR2 mRNA (PMID 35964746)
- [Particulate Matter results in increased abundance of Nitrates] which results in increased expression of CYTB mRNA (PMID 35964746)
- [Particulate Matter results in increased abundance of Nitrates] which results in increased expression of DAD1 mRNA (PMID 35964746)
- [Particulate Matter results in increased abundance of Nitrates] which results in increased expression of DAP mRNA (PMID 35964746)
- [Particulate Matter results in increased abundance of Nitrates] which results in increased expression of DAPK3 mRNA (PMID 35964746)
- [Particulate Matter results in increased abundance of Nitrates] which results in increased expression of DAPP1 mRNA (PMID 35964746)
- [Particulate Matter results in increased abundance of Nitrates] which results in increased expression of DBNL mRNA (PMID 35964746)
- [Particulate Matter results in increased abundance of Nitrates] which results in increased expression of DCAF11 mRNA (PMID 35964746)
- [Particulate Matter results in increased abundance of Nitrates] which results in increased expression of DCAF13 mRNA (PMID 35964746)
- [Particulate Matter results in increased abundance of Nitrates] which results in increased expression of DCAF7 mRNA (PMID 35964746)
- [Particulate Matter results in increased abundance of Nitrates] which results in increased expression of DCAF8 mRNA (PMID 35964746)
- [Particulate Matter results in increased abundance of Nitrates] which results in increased expression of DCPS mRNA (PMID 35964746)
- [Particulate Matter results in increased abundance of Nitrates] which results in increased expression of DCTN3 mRNA (PMID 35964746)
- [Particulate Matter results in increased abundance of Nitrates] which results in increased expression of DCTN4 mRNA (PMID 35964746)
- [Particulate Matter results in increased abundance of Nitrates] which results in increased expression of DCTN5 mRNA (PMID 35964746)
- [Particulate Matter results in increased abundance of Nitrates] which results in increased expression of DDA1 mRNA (PMID 35964746)
- [Particulate Matter results in increased abundance of Nitrates] which results in increased expression of DDOST mRNA (PMID 35964746)
- [Particulate Matter results in increased abundance of Nitrates] which results in increased expression of DDX17 mRNA (PMID 35964746)
- [Particulate Matter results in increased abundance of Nitrates] which results in increased expression of DDX18 mRNA (PMID 35964746)
- [Particulate Matter results in increased abundance of Nitrates] which results in increased expression of DDX19A mRNA (PMID 35964746)
- [Particulate Matter results in increased abundance of Nitrates] which results in increased expression of DDX23 mRNA (PMID 35964746)
- [Particulate Matter results in increased abundance of Nitrates] which results in increased expression of DDX24 mRNA (PMID 35964746)
- [Particulate Matter results in increased abundance of Nitrates] which results in increased expression of DDX27 mRNA (PMID 35964746)
- [Particulate Matter results in increased abundance of Nitrates] which results in increased expression of DDX41 mRNA (PMID 35964746)
- [Particulate Matter results in increased abundance of Nitrates] which results in increased expression of DDX47 mRNA (PMID 35964746)
- [Particulate Matter results in increased abundance of Nitrates] which results in increased expression of DDX54 mRNA (PMID 35964746)
- [Particulate Matter results in increased abundance of Nitrates] which results in increased expression of DEDD2 mRNA (PMID 35964746)
- [Particulate Matter results in increased abundance of Nitrates] which results in increased expression of DELE1 mRNA (PMID 35964746)
- [Particulate Matter results in increased abundance of Nitrates] which results in increased expression of DENND10 mRNA (PMID 35964746)
- [Particulate Matter results in increased abundance of Nitrates] which results in increased expression of DENND1C mRNA (PMID 35964746)
- [Particulate Matter results in increased abundance of Nitrates] which results in increased expression of DENND4B mRNA (PMID 35964746)
- [Particulate Matter results in increased abundance of Nitrates] which results in increased expression of DERL1 mRNA (PMID 35964746)
- [Particulate Matter results in increased abundance of Nitrates] which results in increased expression of DGKD mRNA (PMID 35964746)
- [Particulate Matter results in increased abundance of Nitrates] which results in increased expression of DGKZ mRNA (PMID 35964746)
- [Particulate Matter results in increased abundance of Nitrates] which results in increased expression of DHCR24 mRNA (PMID 35964746)
- [Particulate Matter results in increased abundance of Nitrates] which results in increased expression of DHX16 mRNA (PMID 35964746)
